Proposed mechanisms underlying TMZ-mediated regulation of GCs migration. In GBM cells, WNK1 and OSR1 are the major kinases regulating NKCC1 activity under physiological condition and in the presence of TMZ treatment
WNK1-OSR1 kinase-mediated phospho-activation of Na+-K+-2Cl- cotransporter facilitates glioma migration. Wen Zhu, et al. Mol Cancer. 2014;13:31-31. PMC3936893, Figure 8

Proposed mechanisms underlying TMZ-mediated regulation of GCs migration. In GBM cells, WNK1 and OSR1 are the major kinases regulating NKCC1 activity under physiological condition and in the presence of TMZ treatment. WNK1/OSR1 kinases function in stimulation of NKCC1 activity to maintain K+i and Cl-i and cell volume homeostasis in the leading edge to promote cell migration. In addition, WNK1 may increase interactions between NKCC1 and ezrin to stimulate cell cytoskeletal rearrangements and further promote migration. Taken together, our findings suggest that targeting the WNK1/OSR1/NKCC1 pathway may synergistically reduce GBM cancer cell survival and migration in conjunction with TMZ treatment.
